Caption: Proposed biosynthetic pathway for amipurimycin based on gene cluster analysis and results of feeding experiments. The labeled α-ketoglutarate is predicted to arise from [U-13C6]-labeled glucose via pentose phosphate interconversions and the Weimberg pathway, while the two-carbon fragment (C8’-C9’, green) is predicted to originate from a ketose-5-phosphate, as described in the text.
Paper: The Amipurimycin and Miharamycin Biosynthetic Gene Clusters: Unraveling the Origins of 2-Aminopurinyl Peptidyl Nucleoside Antibiotics. Anthony J. Romo, et al. J Am Chem Soc. 2019 Sep 11;141(36):14152-14159. PMC6774755, F3
Pathway figure: Proposed biosynthetic pathway for amipurimycin based on gene cluster analysis and results of feeding experiments
